Text mining of the figure suggests these Homo sapiens genes: BMP2, BMP5, BMP3, SMAD6, SMAD7, BMP4, MSX2, RUNX2, SMAD5, SMAD1, SMAD4, PAX9, MSX1, DSPP, DMP1

Caption: Smad-dependent signaling in dentin formation. BMPs bind to receptor type II (R-II) and receptor type I (R-I) before the signaling transduces to their Smad1/5/8. Activated Smad1/5/8 interacts with Smad4, forming a complex which translocates into the nucleus where they interact with other transcription factors to trigger target gene expression. Consequently, Smad-dependent signaling enhances dental mesenchymal cell differentiation and expression of DSPP and DMP1 genes via the action of Smads, Dlx3, Dlx5, Klf4, Msx1, Msx2, Osx, Pax9, and Runx2, and other compounds during dentinogenesis. Smad6 binds the type I BMP receptor and prevents Smad1/5/8 from being activated. Additionally, Smurf1 interacts with the Runx2 protein and induces Runx2 protein degradation. The figure is partially adapted with permission from Wu et al., 2016, ref. [].
Paper: BMP Signaling Pathway in Dentin Development and Diseases. Mengmeng Liu, et al. Cells. 2022 Jul;11(14):2216. PMC9317121, F10
Pathway figure: BMP Signaling Pathway in Dentin Development and Diseases
